A KEGG ortholog group

## Functional classification
  KEGG Orthology (KO) > Not Included in Pathway or Brite > Unclassified: signaling and cellular processes > Cell motility

This ortholog is ornithine decarboxylase antizyme 3.
KEGG ortholog K16614
Symbol: OAZ3

## Genes in model organisms
  Homo sapiens (human): OAZ3
  Mus musculus (house mouse): Oaz3
  Rattus norvegicus (rat): Oaz3

## Cross-references
  GO: 0008073

## References
  Ruan Y et al. Ornithine decarboxylase antizyme Oaz3 modulates protein phosphatase activity. J Biol Chem 286:29417-27 (2011) doi:10.1074/jbc.M111.274647
